Gtpbp2 (MGI:MGI:1860138)
GO-CAM causal activity model. Organism: Mus musculus.

Annotated activities:
- Gtpbp2 has GTP binding [sequence similarity: PMID 11054535]
- Gtpbp2 acts causally upstream of or within rescue of stalled cytosolic ribosome [mutant phenotype: PMID 25061210]
- Gtpbp2 acts causally upstream of or within nuclear-transcribed mRNA catabolic process, no-go decay [mutant phenotype: PMID 25061210]
- Gtpbp2 has protein binding; input Pelo [physical interaction: PMID 25061210]